ATR promotes nuclear envelope rupture by mediating phosphorylation of LMNA in response to DNA damage (Human).
Organism: Homo sapiens
Type: Gene Ontology causal activity model
Gene products: ATR, LMNA

Activities:
1. protein serine/threonine kinase activity, enabled by ATR [direct assay: PMID 37832547]
   input: LMNA [PMID 37832547]
   occurs in: nuclear envelope [PMID 37832547]
   part of: nuclear membrane disassembly (part of DNA damage response) [PMID 37832547]
   directly negatively regulates (-) step 2 (LMNA structural constituent of nuclear lamina) [direct assay: PMID 37832547]

2. structural constituent of nuclear lamina, enabled by LMNA [direct assay: PMID 2188730]
   occurs in: nuclear lamina [PMID 2188730]
   part of: nuclear envelope organization [PMID 2188730]